TUBA4A: innate immunity interactions
Curated in InnateDB. Organism: Homo sapiens.

- CTNNB1 physically interacts with TUBA4A (physical interaction). coimmunoprecipitation, kidney cell line, PMID 15492215
- Cleavage reaction involving GZMM and TUBA4A (protein cleavage; GZMM as enzyme, TUBA4A as enzyme target). protease assay, epithelial cell, cervical cancer cell line, PMID 18523284
- IL7R interacts with TUBA4A (physical association). anti bait coimmunoprecipitation, CD4-positive helper T cell, PMID 20167604
- TUBA4A interacts with Stat3 (physical association). pull down, epithelial cell, embryonic kidney cell line, PMID 24013128
- Ubiquitination reaction involving TUBA4A and UBB (ubiquitination reaction). ubiquitinase assay, T cell, T-lymphocyte cell line, PMID 24816145